2-phospho-4--cytidine5-diphospho-2-C-methyl-D-erythritol (cpd08288) in ModelSEED biochemistry

formula C14H22N3O17P3, charge -4, mass 598.0; SMILES CC(CO)(OP(=O)([O-])[O-])[C@H](O)COP(=O)([O-])OP(=O)([O-])OC[C@H]1O[C@@H](n2ccc(N)nc2=O)[C@H](O)[C@@H]1O; InChIKey HTJXTKBIUVFUAR-XHIBXCGHSA-J

Synonyms: 2-Phospho-4-(cytidine 5'-diphospho)-2-C-methyl-D-erythritol; 2-phospho-4-(cytidine 5'-diphospho)-2-C-methyl-D-erythritol; 4-CDP-2-C-methyl-D-erythritol 2-phosphate; 4-CDP-2-C-methyl-D-erythritol 2-phosphate tetraanion; 4-diphosphocytidyl-2-C-methylerythritol 2-phosphate; 4-diphosphocytidyl-2C-methyl-D-erythritol 2-phosphate; 5'-O-[{[{[(2R,3S)-2,4-dihydroxy-3-methyl-3-(phosphinatooxy)butyl]oxy}(hydroxy)phosphinato]oxy}(hydroxy)phosphoryl]cytidine; CDP-ME-2P

KEGG C11436; MetaCyc 2-PHOSPHO-4-CYTIDINE-5-DIPHOSPHO-2-C-MET; ChEBI 57919; BiGG 2p4c2me

Formed in:
- ATP + 4--cytidine5-diphospho-2-C-methyl-D-erythritol <=> ADP + H+ + 2-phospho-4--cytidine5-diphospho-2-C-methyl-D-erythritol (rxn03908, EC 2.7.1.148)
- CMP + 2-C-methyl-D-erythritol2-4-cyclodiphosphate => 2-phospho-4--cytidine5-diphospho-2-C-methyl-D-erythritol (rxn03910, EC 4.6.1.12)
- 2-phospho-4--cytidine5-diphospho-2-C-methyl-D-erythritol [outside] <=> 2-phospho-4--cytidine5-diphospho-2-C-methyl-D-erythritol [inside] (rxn29890)